cyclo(L-phenylalanyl-L-leucyl) + O2 = cyclo[(Z)-alpha,beta-didehydrophenylalanyl-L-leucyl] + H2O2
Rhea reaction RHEA:35535

Left side:
- cyclo(L-phenylalanyl-L-leucyl): CHEBI:71608; formula C15H20N2O2, charge 0; SMILES CC(C)C[C@@H]1NC(=O)[C@H](Cc2ccccc2)NC1=O
- O2 [dioxygen]: CHEBI:15379; formula O2, charge 0; SMILES O=O
Right side:
- cyclo[(Z)-alpha,beta-didehydrophenylalanyl-L-leucyl] [cyclo(dehydrophenylalanyl-L-leucyl)]: CHEBI:71618; formula C15H18N2O2, charge 0; SMILES CC(C)C[C@@H]1NC(=O)/C(=C/c2ccccc2)NC1=O
- H2O2 [hydrogen peroxide]: CHEBI:16240; formula H2O2, charge 0; SMILES OO
Reaction SMILES (left to right): CC(C)C[C@@H]1NC(=O)[C@H](CC2=CC=CC=C2)NC1=O.O=O>>CC(C)C[C@@H]1NC(=O)/C(=C/C2=CC=CC=C2)NC1=O.[H]OO[H]
Status: approved, chemically balanced.
Cross-references: MetaCyc RXN-14308; KEGG R10327
Comment: RHEA:35535 part of RHEA:35531

Literature: PMID:11248691, PMID:12498889
